MNXR185465: reaction in the MetaNetX namespace

Reaction: 2 an S-alkylsulfenate (MNXM737192) = CPD-17425 (MNXM744341) + H2O (WATER)
Not balanced or not checked.
Compounds:
- an S-alkylsulfenate (MNXM737192; metacycM:Alkyl-Sulfenates), CH3OS*, charge 0, SMILES [*]CSO
- CPD-17425 (MNXM744341; seedM:cpd37047), C2H4OS2*2, charge 0, SMILES [*]CSS(=O)C[*]
- H2O (WATER; mnx:WATER), H2O, charge 0, SMILES [H]O[H]

The same reaction in each source database:
- ModelSEED rxn43977: 2 Alkyl-Sulfenates = H2O + CPD-17425
